RUBCNL (chromosome 13 open reading frame 18)
Signalling relations curated in SPIKE. Organism: Homo sapiens.

Interacts with: BECN1 (IP) [PMID 20562859]